Increased, circulating estrogen levels leads to Increased, lactotroph hyperplasia and hypertrophy
Key event relationship 1119, AOP-Wiki
Upstream event: Increased, circulating estrogen levels
Downstream event: Increased, lactotroph hyperplasia and hypertrophy

Part of:
- GnRH pulse disruption leading to pituitary adenomas and carcinomas in the SD rat. (AOP 169)